Organism: Pseudomonas aeruginosa PAO1
Location: Cytoplasmic
General function: L-methionine biosynthetic process from methylthioadenosine
Specific function: metal ion binding

## Gene Ontology
Component: cytoplasm
Function: metal ion binding
Process: L-methionine biosynthetic process from methylthioadenosine

Protein: probable sugar aldolase (PA1683)